Relations of Homo sapiens ECE1-AS1 in Comparative Toxicogenomics Database, through Pathway Commons

ECE1-AS1 is affected by BKM120 [PMID 36139627]; S-(1,2-dichlorovinyl)-L-cysteine [PMID 35811015]; lipopolysaccharide [PMID 35811015]; sotorasib [PMID 36139627]; trametinib [PMID 36139627].